Relations of Homo sapiens CISH in Comparative Toxicogenomics Database, through Pathway Commons
Gene-to-gene relations here were derived automatically, often by joining two papers through a shared chemical. They need not mean that one gene acts on the other.

CISH has its expression controlled by IL6.
CISH is affected by 17alpha-ethynylestradiol [PMID 18936297]; 17beta-estradiol [PMID 18162529, 23019147, 31614463, 36828454]; N(alpha)-methyl-L-tryptophan [PMID 31054353]; acrylamide [PMID 30807115, 32763439]; afimoxifene [PMID 21233418]; aristolochic acid A [PMID 33212167]; benzene [PMID 15929907]; benzo[a]pyrene [PMID 27901495]; benzoates [PMID 29472718]; birabresib [PMID 35486664]; bisphenol A [PMID 20678512, 23019147, 32836160, 34947998, 36828454]; copper(II) sulfate [PMID 19549813]; diuron [PMID 35967413]; doxorubicin [PMID 29803840, 32289291]; estrogen [PMID 18325991, 21233418]; genistein [PMID 23019147, 29458080]; gold molecular entity [PMID 34973136]; hydrogen peroxide [PMID 20044591]; leflunomide [PMID 28988120]; methotrexate [PMID 24449571]; nickel atom [PMID 25583101]; niclosamide [PMID 36318118]; sodium arsenite [PMID 15116095]; stattic [PMID 26297436]; sunitinib [PMID 31533062].
CISH is affected by triclosan [PMID 30510588]; valproic acid [PMID 29154799]; zearalenone [PMID 36828454].